One subsystem of iIS312_Epimastigote, a genome-scale metabolic model of Trypanosoma cruzi Dm28c: 8 reactions and 8 genes.

1. C-14 sterol reductase
   4 4 dimethylcholesta 8 14 24 trienol + H+ + NADPH -> 4 4 dimethylzymosterol + NADP+  (endoplasmic reticulum)
   Genes: TCDM_06655
   MetaNetX MNXR96383

2. C s24 sterol reductase  endoplamic reticular, EC 1.3.1.71
   Ergosta 5 7 22 24 28 tetraen 3beta ol + H+ + NADPH -> Ergosterol + NADP+  (endoplasmic reticulum)
   Genes: TCDM_04950
   Rhea 18501, 18502; KEGG R05641; MetaNetX MNXR96407

3. Hydroxymethylglutaryl CoA reductase (ir), EC 1.1.1.34
   2 H+ + Hydroxymethylglutaryl CoA + 2 NADPH -> CoA + R Mevalonate C6H11O4 + 2 NADP+  (peroxisome/glyoxysome)
   Genes: TCDM_02105
   MetaNetX MNXR100659

4. Mevalonate kinase (atp), EC 2.7.1.36
   ATP C10H12N5O13P3 + R Mevalonate C6H11O4 -> R 5 Phosphomevalonate + ADP C10H12N5O10P2 + H+  (peroxisome/glyoxysome)
   Genes: TCDM_05528
   Rhea 17066, 17068; KEGG R02245; MetaNetX MNXR101495

5. Phosphomevalonate kinase, EC 2.7.4.2
   R 5 Phosphomevalonate + ATP C10H12N5O13P3 -> R 5 Diphosphomevalonate + ADP C10H12N5O10P2  (peroxisome/glyoxysome)
   Genes: TCDM_03152
   Rhea 16341, 16344; KEGG R03245; MetaNetX MNXR103043

6. Diphosphomevalonate decarboxylase, EC 4.1.1.33
   R 5 Diphosphomevalonate + ATP C10H12N5O13P3 -> ADP C10H12N5O10P2 + CO2 + Isopentenyl diphosphate + Phosphate  (peroxisome/glyoxysome)
   Genes: TCDM_09463
   Rhea 23735, 23734; KEGG R01121; MetaNetX MNXR97776

7. Isopentenyl-diphosphate D-isomerase, EC 5.3.3.2
   Isopentenyl diphosphate <-> Dimethylallyl diphosphate  (peroxisome/glyoxysome)
   Genes: TCDM_01649
   Rhea 23286, 23287; KEGG R01123; MetaNetX MNXR100796

8. Lanosterol synthase, EC 5.4.99.7
   S Squalene 2 3 epoxide -> Lanosterol  (endoplasmic reticulum)
   Genes: TCDM_01843
   Rhea 14621, 14623; KEGG R03199; MetaNetX MNXR101117

Genes: TCDM_06655, TCDM_04950, TCDM_09463, TCDM_02105, TCDM_01649, TCDM_01843, TCDM_05528, TCDM_03152

Subsystem: *Steroid Biosynthesis